RAP1-GCR1-GCR2 transcription activation complex
Organism: Saccharomyces cerevisiae S288C
Complex Portal accession: CPX-1229
Also called: GCR complex; GCR1/2/RAP1 complex

Transcription factor required for the transcription of glycolytic genes. Appears to simultaneously bind to two adjacent DNA elements (UAS(RPG) and the CT box, bound specifically by RAP1 and GCR1, respectively). The complex can activate transcription through isolated UAS(RPG) ((upstream activating sequence in ribosomal protein genes)) but not CT elements. CT box-dependent transcriptional activation requires GCR2. GCR2 is essential only for the expression of CT box-containing glycolytic genes, but not for ribosomal genes, which do not have a CT box. GCR2 tappears to induce a conformation change in GCR1 and/or stimulate its hyperphosphorylation.

Properties: The leucine zipper regions of GCR1 and GCR2 are required for homodimerization but heterodimerization does not appear to involve these regions.

Gene Ontology: transcription regulator complex (GO:0005667); regulation of glycolytic process (GO:0006110); positive regulation of ribosomal protein gene transcription from RNA polymerase II promoter (GO:0060963); sequence-specific DNA binding (GO:0043565); nucleus (GO:0005634)

Components:
- GCR1 (Glycolytic genes transcriptional activator GCR1, UniProt P07261), 2 copies
- RAP1 (DNA-binding protein RAP1, UniProt P11938)
- GCR2 (Glycolytic genes transcriptional activator GCR2, UniProt Q01722), 2 copies

Comment: The interaction is DNA-independent since it occured despite the presence of ethidium bromide.
Evidence: biological system reconstruction evidence based on inference from background scientific knowledge used in manual assertion (ECO:0005547)